Probable cation-transporting ATPase 1 (SPF1, YEL031W, UniProt P39986)

Organism: Saccharomyces cerevisiae S288C
EC: 7.4.2.-
Location: Membrane; Multi-pass membrane protein
General function: Involved in nucleotide binding
Specific function: ATP + H(2)O = ADP + phosphate

Metabolites
Adenosine triphosphate; phosphate; ADP

Gene Ontology
Component: cell part; membrane; membrane part; intrinsic to membrane; integral to membrane
Function: ATPase activity, coupled to transmembrane movement of ions; ATPase activity, coupled to transmembrane movement of ions, phosphorylative mechanism; hydrolase activity, acting on acid anhydrides; binding; hydrolase activity, acting on acid anhydrides, catalyzing transmembrane movement of substances; catalytic activity; nucleoside binding; purine nucleoside binding; adenyl nucleotide binding; adenyl ribonucleotide binding; ATP binding; transporter activity; hydrolase activity, acting on acid anhydrides, in phosphorus-containing anhydrides; transmembrane transporter activity; pyrophosphatase activity; nucleoside-triphosphatase activity; ATPase activity; hydrolase activity; substrate-specific transmembrane transporter activity; ion transmembrane transporter activity
Process: purine nucleotide metabolic process; purine nucleotide biosynthetic process; cation transport; metabolic process; purine nucleoside triphosphate biosynthetic process; purine ribonucleoside triphosphate biosynthetic process; ATP biosynthetic process; establishment of localization; nitrogen compound metabolic process; transport; cellular nitrogen compound metabolic process; nucleobase, nucleoside, nucleotide and nucleic acid metabolic process; nucleobase, nucleoside and nucleotide metabolic process; nucleoside phosphate metabolic process; ion transport; nucleotide metabolic process

References
PMID 9169868, PMID 10361284, PMID 14562106, PMID 16847258, PMID 17563356, PMID 18407956